Pathway figure: Building a Foundation for Precision Onco-Nutrition: Docosahexaenoic Acid and Breast Cancer
Paper: Building a Foundation for Precision Onco-Nutrition: Docosahexaenoic Acid and Breast Cancer. Henry J. Thompson, et al. Cancers (Basel). 2022 Jan;14(1):157. PMC8750666, F9
Automatic matches of the figure's words to Homo sapiens gene names (unchecked): PC, ATG13, ULK1, EIF4E, INSR, TSC2, TSC1, RHEB, EIF4B, PDK1, RHO, RPS6, ELF3, IRS1
Automatic matches of the figure's words to Mus musculus gene names (unchecked): pc, Atg13, Ulk1, tor, Eif4e, Insr, Tsc2, Tsc1, Rheb, Eif4b, Pdk1, Mtor, Rho, Rps6, pma, Elf3, Irs1

Caption: Effect of 4-oxo-DHA on the mTOR signaling pathway was diagrammed in IPA and corresponding expression data from the BT474 cell line was overlaid on the pathway. Overlaid expression is shown as the ratio of phosphorylated to total protein. The chart on the right shows the expression of major regulatory nodes of the mTOR signaling pathway while illustrating a pattern of differential regulation across the cell lines BT474, SRBR3, and MDAMB464, respectively. Red indicates protein activation and blue indicates inhibition.
